Straboviridae/Kyanoviridae head completion nuclease
KEGG ortholog K26046
Symbol: gp4
EC: 3.1.-.-

Pathways:
Virion - Bacteriophages T4 and T7 (map03259)

Functional classification:
KEGG Orthology (KO) > Brite Hierarchies > Viral protein families > Viral proteins
Viral proteins > dsDNA viruses (phages) > Escherichia phage

References:
Benler S et al. Gp4 is a nuclease required for morphogenesis of T4-like bacteriophages. Virology 543:7-12 (2020) PMID:32056848
